EC 2.3.1.174: 3-oxoadipyl-CoA thiolase (BRENDA)
Synonyms: mmlC, OCT1
BRENDA pathways: phenylacetate degradation (aerobic)
KEGG pathways: Benzoate degradation; Microbial metabolism in diverse environments; Phenylalanine metabolism
MetaCyc pathways: 3-oxoadipate degradation; 4-methylcatechol degradation (ortho cleavage); adipate biosynthesis; adipate degradation; benzoyl-CoA degradation I (aerobic); phenylacetate degradation I (aerobic)

Protein:
- Pseudomonas sp., Pseudomonas sp. B13, Candida parapsilosis, Candida parapsilosis CLIB214 [Gobel 2002, Kaschabek 2002, Zeman 2016]
- BVK86_00370 (D2I940); Pseudomonas reinekei [Marin 2010]

Natural substrates and products:
- 4-methyl-3-oxoadipyl-CoA + CoA -> methylsuccinyl-CoA + acetyl-CoA; Pseudomonas reinekei [Marin 2010]
- CoA + 3-oxoadipyl-CoA -> succinyl-CoA + acetyl-CoA (3-oxoadipyl-CoA thiolase carries out the ultimate step in the conversion of benzoate and 3-chlorobenzoate to tricarboxylic acid cycle intermediates); Pseudomonas sp., Pseudomonas sp. B13 [Gobel 2002]

Substrates and products:
- CoA + 3-oxoadipyl-CoA -> succinyl-CoA + acetyl-CoA; Pseudomonas sp., Pseudomonas sp. B13 [Kaschabek 2002]
- CoA + oxoadipyl-CoA -> succinyl-CoA + acetyl-CoA; Pseudomonas sp., Pseudomonas sp. B13 [Kaschabek 2002]

Inhibitors (-):
- 1 mM EDTA or 1,10-phenanthroline have no effect; Pseudomonas sp. [Kaschabek 2002]
- CuSO4 (1 mM, 90% inhibition); Pseudomonas sp. [Kaschabek 2002]
- NaCN (1 mM, 12% inhibition); Pseudomonas sp. [Kaschabek 2002]
- NADH (10% inhibition with 0.4 mM, 42% inhibition by 0.8 mM); Pseudomonas sp. [Kaschabek 2002]
- ZnCl2 (1 mM, 46% inhibition); Pseudomonas sp. [Kaschabek 2002]

KM:
- 0.01 mM for CoA; Pseudomonas sp. [Kaschabek 2002]
- 0.15 mM for 3-oxoadipyl-CoA; Pseudomonas sp. [Kaschabek 2002]

kcat:
- 7.8 s-1 for 3-oxoadipyl-CoA; Pseudomonas sp. [Kaschabek 2002]
- 7.8 s-1 for CoA; Pseudomonas sp. [Kaschabek 2002]

Specific activity:
- 11.1 µmol/min/mg; Pseudomonas sp. [Kaschabek 2002]

Function:
- metabolism (the enzyme is involed in the 3-oxoadipate pathway); Candida parapsilosis [Zeman 2016]

Localisation:
- mitochondrion; Candida parapsilosis [Zeman 2016]

Variants:
- generation of a mmlC knockout strain; Pseudomonas reinekei [Marin 2010]

Subunits:
- x * 41678, calculation from nucleotide sequence; Pseudomonas sp. [Gobel 2002]
- tetramer (4 * 42000, SDS-PAGE); Pseudomonas sp. [Kaschabek 2002]

Molecular weight:
- 162000 Da (gel filtration); Pseudomonas sp. [Kaschabek 2002]
- 41678 Da (x * 41678, calculation from nucleotide sequence); Pseudomonas sp. [Gobel 2002]
- 42000 Da (4 * 42000, SDS-PAGE); Pseudomonas sp. [Kaschabek 2002]

pH optimum:
- 7.8; Pseudomonas sp. [Kaschabek 2002]

Names used:
- mmlC; Pseudomonas reinekei [Marin 2010]
- mmlC (gene encoding for a 3-oxoadipyl-CoA thiolase); Pseudomonas reinekei [Marin 2010]
- OCT1; Candida parapsilosis [Zeman 2016]

References:
[Gobel 2002] Gobel, M.; Kassel-Cati, K.; Schmidt, E.; Reineke, W. Degradation of aromatics and chloroaromatics by Pseudomonas sp. strain B13: cloning, characterization, and analysis of sequences encoding 3-oxoadipate:succinyl-coenzyme A (CoA) transferase and 3-oxoadipyl-CoA thiolase (2002), J. Bacteriol., 184, 216-223.
[Kaschabek 2002] Kaschabek, S.R.; Kuhn, B.; Muller, D.; Schmidt, E.; Reineke, W. Degradation of aromatics and chloroaromatics by Pseudomonas sp. strain B13: purification and characterization of 3-oxoadipate:succinyl-coenzyme A (CoA) transferase and 3-oxoadipyl-CoA thiolase (2002), J. Bacteriol., 184, 207-215.
[Marin 2010] Marin, M.; Perez-Pantoja, D.; Donoso, R.; Wray, V.; Gonzalez, B.; Pieper, D.H. Modified 3-oxoadipate pathway for the biodegradation of methylaromatics in Pseudomonas reinekei MT1 (2010), J. Bacteriol., 192, 1543-1552.
[Zeman 2016] Zeman, I.; Nebohacova, M.; Gerecova, G.; Katonova, K.; Janosikova, E.; Jakubkova, M.; Centarova, I.; Dunckova, I.; Tomaska, L.; Pryszcz, L.P.; Gabaldon, T.; Nosek, J. Mitochondrial carriers link the catabolism of hydroxyaromatic compounds to the central metabolism in Candida parapsilosis (2016), G3 (Bethesda), 6, 4047-4058 .